Transcription factor: POU4F2 (POU class 4 homeobox 2)
Species: Homo sapiens
Database: CollecTRI
Content: signed transcription factor to target gene interactions collected from curated and text-mined resources

Activated targets (8):
- BAX (BCL2 associated X, apoptosis regulator): ExTRI, GEREDB, GOA; PMID 17145718
- HSPB1 (heat shock protein family B (small) member 1): ExTRI, GEREDB; PMID 15833836, 18368538
- CCND1 (cyclin D1): DoRothEA-A, GEREDB, GOA, HTRI, TRRUST; PMID 17637757
- CDK4 (cyclin dependent kinase 4): ExTRI, GEREDB; PMID 14726699
- SLC2A4 (solute carrier family 2 member 4): GOA; PMID 26670484
- ACE (angiotensin I converting enzyme): GOA; PMID 26670484
- HSP90AA1 (heat shock protein 90 alpha family class A member 1): GEREDB, TRRUST; PMID 15818685
- RIT2 (Ras like without CAAX 2): GOA; PMID 23805044

Repressed targets (4):
- BRCA1 (BRCA1 DNA repair associated): ExTRI, GEREDB; PMID 10597274, 11470235
- POU4F1 (POU class 4 homeobox 1): GEREDB; PMID 7852360, 8537352, 8662774, 8735273, 9223099
- NR4A2 (nuclear receptor subfamily 4 group A member 2): GEREDB; PMID 19692620
- GSK3B (glycogen synthase kinase 3 beta): GOA; PMID 26670484

Targets with no sign in the literature, counted as activated by default (22):
- CDH1 (cadherin 1): ExTRI; PMID 16152597
- DDC (dopa decarboxylase): ExTRI; PMID 11311976, 14741405, 9602135
- EOMES (eomesodermin): GEREDB; PMID 18077589
- EPO (erythropoietin): ExTRI; PMID 10526314
- ESR1 (estrogen receptor 1): ExTRI; PMID 9702189
- GH1 (growth hormone 1): ExTRI; PMID 2550324
- HTT (huntingtin): ExTRI; PMID 18434421
- INA (internexin neuronal intermediate filament protein alpha): ExTRI; PMID 7852360
- JUP (junction plakoglobin): ExTRI; PMID 16152597
- MSTN (myostatin): GEREDB; PMID 14973295
- NCOR1 (nuclear receptor corepressor 1): ExTRI; PMID 9702189
- NOS1 (nitric oxide synthase 1): ExTRI; PMID 9878805
- NOS2 (nitric oxide synthase 2): ExTRI; PMID 9878805
- PAX6 (paired box 6): ExTRI; PMID 10526314
- PDLIM7 (PDZ and LIM domain 7): ExTRI; PMID 7595375
- PMAIP1 (phorbol-12-myristate-13-acetate-induced protein 1): GOA; PMID 25356872
- POU4F3 (POU class 4 homeobox 3): ExTRI; PMID 7852360
- PRL (prolactin): ExTRI; PMID 2550324
- SAP30 (Sin3A associated protein 30): ExTRI; PMID 9702189
- SHH (sonic hedgehog signaling molecule): GEREDB; PMID 14973295
- SNAP25 (synaptosome associated protein 25): ExTRI; PMID 9223099
- WT1 (WT1 transcription factor): ExTRI; PMID 12609742
